Pathway figure: New Therapeutic Trend: Natural Medicine for Ameliorating Ischemic Stroke via PI3K/Akt Signaling Pathway
Paper: A New Therapeutic Trend: Natural Medicine for Ameliorating Ischemic Stroke via PI3K/Akt Signaling Pathway. Xian Liu, et al. Molecules. 2022 Nov;27(22):7963. PMC9694461, F2
Possible Homo sapiens genes, matched automatically to the figure's text: ATP8A2, BRD2, TLR4, TNF, IL18, IL6, NFKB1

Caption: Relationship between ischemic stroke and apoptosis, inflammation, autophagy, and oxidative stress. After cerebral ischemia, the activity of Na+/K+−ATP enzyme in ischemic penumbra decreases and the imbalance of ion homeostasis leads to cell membrane depolarization and Ca2+ influx, resulting in excessive release of glutamate and excitotoxicity. With the influx of a large amount of Ca2+, the adhesion factors of endothelial cells increase, which leads to white blood cell recruitment, increases the contents of ROS and nitric oxide (NO), and causes oxidative stress. Then, NF-κB and MAPK signaling pathways are activated, causing cell apoptosis. Microglial and astrocytic cells are also activated, which up-regulate tumor necrosis factor (TNF-α), interleukin-1β (IL-1β), and interleukin-6 (IL-6), finally causing an inflammatory reaction. Meanwhile, microglia cell-mediated down-regulation of Toll-like receptor-4 (TLR-4) induce autophagy.
